FOXO1: pathway-derived functional interactions
Reactome functional interaction network. Organism: Homo sapiens.

- FOXO1 acts on [activation, same complex, shared input] FOXG1.
- FOXO1 acts on and is inhibited (-) by [activation, inhibition] ANGPT1, ANGPT4, F2, GAB1, GAB2, GRB2, PTPN11, SOS1.
- FOXO1 inhibits (-) and is acted on by [activation, inhibition] AR, FOXA2, MAFA, PAX6.
- FOXO1 is acted on by [activation, catalysis] AKT1.
- FOXO1 is acted on by [activation, same complex, shared input] CREBBP, EP300.
- FOXO1 is acted on by [activation] CDK2, CSNK1A1, CSNK1D, CSNK1E, CSNK1G1, CSNK1G2, CSNK1G3, IL6, IL6R, IL6ST, JAK1, LMO4, RAN, XPO1.
- FOXO1 is acted on by [catalysis, same complex, shared input] SIRT1.
- FOXO1 is acted on by [catalysis] MAPKAPK5.
- FOXO1 is functionally linked, without direction, to [same complex, same reaction, shared input] NR3C1, SMAD2, SMAD3, SMAD4.
- FOXO1 is functionally linked, without direction, to [same complex, shared input] CEBPB, CTNNB1, FHL2, HDAC1, HDAC2, NFYA, NFYB, NFYC, PPARGC1A, SFN, SIN3A, SKP2, STAT3, YWHAB, YWHAE, YWHAG, YWHAH, YWHAQ, YWHAZ.
- FOXO1 is functionally linked, without direction, to [same reaction] AGTR1, ATXN3, DDIT3, ETS1, FGF2, FOXO3, FOXO4, MAPK3.
- FOXO1 is inhibited by (-) [inhibition] CDKN1B, INS.